NCOA4 (nuclear receptor coactivator 4)
Signalling relations curated in SPIKE. Organism: Homo sapiens.

- Interacts with: RNF14 (IP) [PMID 16713569]; KAT2B (IP) [PMID 16713569]; PTK2B (Y2H) [PMID 18624398]; ATXN2 (IP) [PMID 16713569]; RXRA (IP) [PMID 16713569]; PPARG (IP) [PMID 10347167, 16713569]; AR (IP) [PMID 8643607, 15563469, 16713569]; GTF2B (IP) [PMID 16713569]